2,3-Dihydroxy DDT (cpd04054) in ModelSEED biochemistry

formula C14H9Cl5O2, charge 0, mass 384.0; SMILES Oc1c(Cl)ccc(C(c2ccc(Cl)cc2)C(Cl)(Cl)Cl)c1O; InChIKey WCDSWTZUKCXFRE-UHFFFAOYSA-N

Synonyms: 2,3-Dihydroxy 1,1,1-Trichloro-2,2-bis(4'-chlorophenyl)ethane

KEGG C06650

Consumed in:
- NADH + H+ + 2,3-Dihydroxy DDT => NAD + cis-2,3-Dihydrodiol DDT (rxn03567, EC 1.3.1.-)
- NADPH + H+ + 2,3-Dihydroxy DDT => NADP + cis-2,3-Dihydrodiol DDT (rxn03568, EC 1.3.1.-)
- O2 + 2,3-Dihydroxy DDT => H+ + 6-Oxo-2-hydroxy-7-(4'-chlorophenyl)-3,8,8,8-tetrachloroocta-2E,4E- dienoate (rxn03570, EC 1.13.11.-)